Respiratory distress/arrest
Key event 445, AOP-Wiki

Level of organisation: Organ
Organ: respiration organ
Component: process respiratory distress (MP:0001954), action increased
Upstream events: Acetylcholinesterase (AchE) Inhibition; Increased Cholinergic Signaling; Dysregulation of heart rate and vascular tone; Increased, Atrioventricular block and bradycardia
Downstream events: Increased Mortality; N/A, hypoxia

Part of:
- Acetylcholinesterase inhibition leading to acute mortality (AOP 16, as key event)
- Sodium channel inhibition leading to congenital malformations (AOP 94, as key event)

How it works:
-
Acute respiratory failure describes the inability of the lungs to exchange gas effectively and to maintain a normal acid-base balance as a result of failure of the respiratory system anywhere from the medullary respiratory controllers to the chest bellows and the lungs, including the upper airways (Chokroverty 2011 in Carey 2013). Respiratory failure is a multi-factorial process; including a direct depressant effect on the respiratory center in the brainstem, constriction of and increased airway secretions, and paralysis of respiratory muscles ((Bartholomew et al., 1985; Rickett et al., 1986) in Carey 2013).
-
Respiratory failure can occur from local muscarinic effects (bronchoconstriction, bronchorrhea, pulmonary edema), central depression of the respiratory center, or flaccid paralysis through depolarization of respiratory muscles (Hulse 2014).
-
Other pulmonary complications commonly seen during acute cholinergic syndrome include local airway effects, alveolar fluid and bronchorrhea, acute respiratory distress syndrome (ARDS), central nervous system effects, and neuromuscular junction effects (Hulse 2014).
-
Respiratory distress is characterized symptomatically through gasping and difficulty breathing.

How it is measured or detected:
-
In humans, spirometry is used to measure lung function. The ratio of volume of air expired in one second (FEV1) to forced vital capacity (FVC) should be close to 80%. A decreased FEV 1/FVC is indicative of impaired ventilation. Other common pulmonary function tests include airway resistance and measurements of maximal flow rate, diffusion capacity, and oxygen and carbon dioxide content of arterial and venous blood. Blood gas analysis measures the arterial partial pressure of oxygen and carbon dioxide to determine gas exchange (Leikauf).
-
In animals, common pulmonary function measurements include tests of lung compliance and airway resistance. The lung is deflated and then inflated with incremental volumes and pressure is recorded; the lung is then deflated with incremental volumes and again recorded. Compliance is calculated as the slope of the volume-pressure curve, and indicates the properties of the lung parenchyma. Airway resistance, a measure of bronchoconstriction, can be measured by plethysmography (Leikauf).
-
Measurements of cardio-respiratory function in fish exposed to aqueous solutions of toxic chemicals may be conducted in respirometer metabolism chambers. Anesthetized fish are immobilized by spinal transection, and inserted with a urine catheter, dorsal aortic cannula, electrodes, and attachment of an oral membrane. Predose measurements are taken before chemical exposure. Fish are monitored for 24 to 48 hours, and measurements taken every 2 hours. Ventilation rate (VR) and cough response (CR) are determined using freestanding stainless steel electrodes. Ventilation volume (V), oxygen consumption (VO), and oxygen utilization (U) may be obtained using dissolved oxygen (DO) concentrations in inspired and expired water from the chambers (McKim 1987).
-
In humans, bronchoconstriction is characterized by coughing, wheezing, rapid shallow breathing, a sensation of chest tightness, substernal pain, and dyspnea. Airway hyperreactivity, a lowered threshold dose of a toxicant needed to induce bronchoconstriction, is tested by measuring airway resistance following inhalation of increasing doses of a metacholine aerosol (Leikauf).
-
In animals, pulmonary edema is measured by lung wet weight: dry weight ratio. Lung water content, expressed as the wet (undessicated) weight of the whole lung or that of a single lobe, is normalized to the weight of the lung or the animal after dessication. Pulmonary edema can also be detected by pulmonary lavage, in which the fluid lining the pulmonary epithelium is recovered and analyzed for signs of inflammation or damage (Leikauf).
-
In animals, inhalation studies are used to expose an organism within a chamber to a toxicant at a concentration for a period of time (Leikauf).
-
Morphological techniques include gross and histological examination of the nasal passages, larynx, bronchi, and parenchyma for inflammation or structural damage (Leikauf).
- In vitro tests such as isolated perfused lung, airway microdissection, and lung tissue culture (Leikauf).

Taxonomic applicability:
-
This key event is thought to be applicable to terrestrial, air-breathing organisms. The relevance of this event to fish or other animals without lungs is questionable.
-
Central respiratory depression is the predominant mechanism causing death in humans; in other animals, the predominant mechanism varies by species. Nonhuman primates dosed with lethal sarin and soman vapor experienced apnea, hypoxia, and phrenic nerve signal failure within 5 minutes. Diaphragmatic NMJ function was 70 to 80% of normal, indicating the predominance of central effects at the time of arrest (Hulse 2014).
-
Monkeys have a respiratory system that most closely resembles that of humans. Rats and mice are commonly used, but display differences in respiratory anatomy and function that may complicate extrapolation to humans (Leikauf).
-
A study of respiratory failure in multiple species - mouse, rat, guinea-pig, rabbit, cat, dog, monkey, sheep, and goat - exposed to anticholinergic drugs, found that impaired respiration in animals treated with AChE inhibiting drugs with specific effects dependent on species, drug used, and administered dose (De Candole, 1953).

References:
-
Carey, J.L., Dunn, C., Gaspari, R.J. 2013. Central respiratory failure during acute organophosphate poisoning. Respiratory Physiology & Neurobiology. 189(2), 403-410.
-
Chokrovetry, S. 2011. Chapter 64- Sleep and breathing in neuromuscular disorders. Handbook of Clinical Neurology. 99, 1087-1108.
-
De Candole, C.A., Douglas, W.W., Evans, C.L., Holmes, R., Spencer, K.E., Torrance, R.W., Wilson, K.M. 1953. The failure of respiration in death by anticholinesterase poisoning. Br J Pharmacol Chemother. 8(4):466-75.
-
Leikauf, G.D. Toxic responses of the Respiratory System. In Casarett and Doull's Toxicology: The Basic Science of Poisons. 9th ed. pp 793-837.
-
Hulse, E.J., Davies, J.O., John Simpson, A., Sciuto, A.M., Eddleston, M. 2013. Respiratory Complications of Organophosphorus Nerve Agent and Insecticide Poisoning. Implications for Respiratory and Critical Care. American Journal of Respiratory and Critical Care Medicine. 190(12).
-
McKim, J.M., Schmieder, P.K., Carlson, R.W., Hunt, E.P. (1987). Use of respiratory-cardiovascular responses of rainbow trout (Salmo gairdneri) in identifying acute toxicity syndromes in fish: Part 1. Pentachlorophenol, 2,4-dinitrophenol, tricaine methanesulfonate and 1-octanol. Environmental Toxicology and Chemistry, Vol. 6, 295-312.